Organism: Monascus pilosus BCRC 38072
Core enzymes: HR-PKS, HR-PKS

Genes, in cluster order
- mokB (ABA02240.1): polyketide synthase MokB
- mokI (ABA02247.1): major facilitator superfamily transporter MokI
- mokH (ABA02246.1): transcription factor MokH
- mokG (ABA02245.1): HMG-CoA reductase MokG
- mkF (ABA02244.1): acyltransferase MokF
- mokE (ABA02243.1): trans-acting enoylreductase MokE
- mokD (ABA02242.1): thioesterase MokD
- mokA (ABA02239.1): polyketide synthase MokA
- mokC (ABA02241.1): cytochrome P450 monooxygenase MokC

References: PMID 19968298, doi:10.1021/jf903139x

The cluster makes monacolin K (FunBGCs FBGC00060).